# Sauraur_010100012207 regulon

Organism: Staphylococcus aureus subsp. aureus USA300_TCH1516
Source: Abasy Atlas

Targets (2):
- USA300HOU_2342, hemin ABC transporter ATP-binding protein
- USA300HOU_2343, hemin ABC transporter membrane protein
